Organism: Mus musculus
Source: miRTarBase
Content: experimentally tested microRNA to target interactions; genes are those of the organism named

Weak evidence from HITS-CLIP聽, PMID 24038734 (1):
- Unc5b (unc-5 netrin receptor B)

microRNA: hsa-miR-6794-3p
